Organism: Homo sapiens
Source: DisGeNet, disease

Members (4):
- COL17A1, ITGB4, LAMB3, LAMC2

Category: Epidermolysis bullosa inversa dystrophica